Cognitive function, decreased
Key event 402, AOP-Wiki

Level of organisation: Individual
Component: process learning or memory (GO:0007611), action decreased
Component: process cognition (GO:0050890), action decreased
Upstream events: Hippocampal Physiology, Altered; Thyroxine (T4) in serum, Decreased; Altered, Neurophysiology; Antagonism, Thyroid Receptor; Decrease of neuronal network function; Increased Cholinergic Signaling
Taxa (evidence): human (high), rat (high), mouse (high)
Life stages: All life stages (high)
Sex: Male (high), Female (high)

Part of:
- Inhibition of Thyroperoxidase and Subsequent Adverse Neurodevelopmental Outcomes in Mammals (AOP 42, as adverse outcome)
- XX Inhibition of Sodium Iodide Symporter and Subsequent Adverse Neurodevelopmental Outcomes in Mammals (AOP 65, as adverse outcome)
- Sodium Iodide Symporter (NIS) Inhibition and Subsequent Adverse Neurodevelopmental Outcomes in Mammals (AOP 134, as adverse outcome)
- Interference with thyroid serum binding protein transthyretin and subsequent adverse human neurodevelopmental toxicity (AOP 152, as adverse outcome)
- Thyroid Receptor Antagonism and Subsequent Adverse Neurodevelopmental Outcomes in Mammals (AOP 300, as adverse outcome)
- Organo-Phosphate Chemicals induced inhibition of AChE  leading to impaired cognitive function (AOP 405, as adverse outcome)
- Binding to voltage gate sodium channels during development leads to cognitive impairment (AOP 442, as adverse outcome)
- AhR activation in the liver leading to Subsequent Adverse Neurodevelopmental Outcomes in Mammals (AOP 458, as adverse outcome)
- AhR activation in the thyroid leading to Subsequent Adverse Neurodevelopmental Outcomes in Mammals (AOP 459, as adverse outcome)
- Thyroid hormone antagonism leading to impaired oligodendrocyte maturation during development and subsequent decreased cognition (AOP 485, as adverse outcome)
- Binding to the extracellular protein laminin leading to decreased cognitive function (AOP 486, as adverse outcome)
- Unknown MIE altering cholesterol metabolism leading to decreased cognition (AOP 487, as adverse outcome)
- Increased reactive oxygen species production leading to decreased cognitive function (AOP 488, as adverse outcome)
- Inhibition of voltage-gated sodium channels leading to decreased cognition (AOP 489, as adverse outcome)
- Glucocorticoid receptor (GR) activation during development leads to cognitive function (COG) decrease (AOP 581, as adverse outcome)

How it works:
Learning and memory depend upon the coordinated action of different brain regions and neurotransmitter systems constituting functionally integrated neural networks (D’Hooge and DeDeyn, 2001). Among the many brain areas engaged in the acquisition or retrieval of a learned event, the hippocampal-based memory systems have received the most study. The main learning areas and pathways are similar in rodents and primates, including man (Eichenbaum, 2000; Stanton and Spear, 1990; Squire, 2004; Gilbert., 2006).
In humans, the hippocampus is involved in recollection of an event’s rich spatial-temporal contexts and distinguished from simple semantic memory which is memory of a list of facts (Burgess et al., 2000). Hemispheric specialization has occurred in humans, with the left hippocampus specializing in verbal and narrative memories (i.e., context-dependent episodic or autobiographical memory) and the right hippocampus, more prominently engaged in visuo-spatial memory (i.e., memory for locations within an environment). The hippocampus is particularly critical for the formation of episodic memory, and autobiographical memory tasks have been developed to specifically probe these functions (Eichenbaun, 2000; Willoughby et al., 2014). In rodents, there is obviously no verbal component in hippocampal memory, but reliance on the hippocampus for spatial, temporal and contextual memory function has been well documented. Spatial memory deficits and fear-based context learning paradigms engage the hippocampus, amygdala, and prefrontal cortex (Eichenbaum, 2000; Shors et al., 2001; Samuels et al., 2011; Vorhees and Williams, 2014; D’Hooge and DeDeyn, 2001; Lynch, 2004; O’Keefe and Nadal, 1978). These tasks are impaired in animals with hippocampal dysfunction (O’Keefe and Nadal, 1978; Morris and Frey, 1987; Gilbert et al., 2016).

How it is measured or detected:
In rodents, a variety of tests of learning and memory have been used to probe the integrity of hippocampal function. These include tests of spatial learning like the radial arm maze (RAM), the Barnes maze, and most commonly, the Morris water maze (MWM). Tests such as novel object recognition, and fear-based context learning are also sensitive to hippocampal disruption. Finally, trace fear conditioning which incorporates a temporal component upon traditional amygdala-based fear learning engages the hippocampus. The text below provides brief descriptions of the most used tasks.
- RAM, Barnes Maze, and MWM are examples of spatial tasks in which animals are required to learn: the location of a food reward (RAM); an escape hole to enter a preferred dark tunnel from a brightly lit open field area (Barnes maze); or a hidden platform submerged below the surface of the water in a large tank of water (MWM) (Vorhees and Williams, 2014).
- Novel Object Recognition (NOR) and its variants are widely used in neuroscience, although their suitability for safety assessment remains unclear (Vorhees and Williams, 2024). NOR and novel place recognition (NPR) are examples of ‘incidental learning’ and rely on the dorsal hippocampus. They are simple tasks and are used to probe recognition memory. Two objects are presented to animals in an open field on trial 1, and animals are allowed time to briefly explore them. On trial 2, one object is replaced with a novel object and time spent interacting with the novel object is taken evidence of memory retention (i.e., one of these objects is familiar, the other is novel (Cohen and Stackman, 2015). In novel place recognition, the objects are shifted to a location within the arena. Compared to tests of spatial learning, the learning event is transient, the results often variable, and the test has a very narrow dynamic range.
- Contextual Fear Conditioning is a hippocampal based learning task in which animals are placed in a novel environment and allowed to explore for several minutes before delivery of an aversive stimulus, typically a mild foot shock. Upon reintroduction to this same environment in the future (typically 24-48 hours after original training), animals will limit their exploration, the context of this chamber being associated with an aversive event (unconditional stimulus, US). The degree of suppression of activity after training is taken as evidence of retention, i.e., memory (Curzon et al., 2009).
- Trace Fear Conditioning. Standard fear conditioning paradigms require animals to make an association between a neutral conditioning stimulus (CS, e.g., a light or a tone) and an aversive stimulus (US, e.g., a foot shock). The unconditioned response (CRUR) that is elicited upon delivery of the foot shock US is freezing behavior. With repetition of CS/US delivery, the previously neutral stimulus comes to elicit the freezing response. This type of learning is dependent on the amygdala, a brain region associated with, but distinct from the hippocampus. Introducing a brief delay between presentation of the neutral CS and the aversive US, a trace period, requires the engagement of the amygdala and the hippocampus (Shors et al., 2004).
Most methods used in animals are well established in the published literature, and many have been engaged to evaluate the effects of developmental neurotoxicants. The US EPA and OECD Developmental Neurotoxicity (DNT) Guidelines (OCSPP 870.6300 or OECD 426) both require testing of learning and memory (USEPA, 1998; OECD, 2007). These DNT Guidelines have been deemed valid to identify DNT and adverse neurodevelopmental outcomes (Makris et al., 2009).
A variety of standardized learning and memory tests have been developed for human neuropsychological testing. These include episodic autobiographical memory, word pair recognition memory; object location recognition memory. Some components of these tests have been incorporated in general tests of adult intelligence (IQ) such as the Wechsler Adult Intelligence Scale (WAIS) which calculates four composite scores that examine various domains within an individual’s overall cognitive ability: Verbal Comprehension Index (VCI), Perceptual Reasoning Index (PRI), Working Memory Index (WMI), and Processing Speed Index (PSI) (Climie and Rostad, 2011). Modifications have been made and norms developed for incorporating tests of learning and memory in children. Examples of some of these tests include:
- Rey Osterieth Complex Figure (RCFT) which probes a variety of functions including visuospatial abilities, memory, attention, planning, and working memory (Shin et al., 2006).
- Children’s Auditory Verbal Learning Test (CAVLT) is a free recall of presented word lists that yields measures of Immediate Memory Span, Level of Learning, Immediate Recall, Delayed Recall, Recognition Accuracy, and Total Intrusions. (Lezak 1994; Talley, 1986).
- Continuous Visual Memory Test (CVMT) measures visual learning and memory. It is a free recall of presented pictures/objects rather than words but that yields similar measures of Immediate Memory Span, Level of Learning, Immediate Recall, Delayed Recall, Recognition Accuracy, and Total Intrusions. (Lezak, 1984; 1994).
- Story Recall from Wechsler Memory Scale (WMS) Logical Memory Test Battery, a standardized neuropsychological test designed to measure memory functions (Lezak, 1994; Talley, 1986).
- Autobiographical memory (AM) is the recollection of specific personal events in a multifaceted higher order cognitive process. It includes episodic memory- remembering of past events specific in time and place, in contrast to semantic autobiographical memory is the recollection of personal facts, traits, and general knowledge. Episodic AM is associated with greater activation of the hippocampus and a later and more gradual developmental trajectory. Absence of episodic memory in early life (infantile amnesia) is thought to reflect immature hippocampal function (Herold et al., 2015; Fivush, 2011).
- Staged AM Task. In this version of the AM test, children participate in a staged event involving a tour of the hospital, perform a series of tasks (counting footprints in the hall, identifying objects in wall display, buying lunch, watched a video). It is designed to contain unique event happenings, place, time, visual/sensory/perceptual details. Four to five months later, interviews are conducted using Children’s Autobiographical Interview and scored according to standardized scheme (Willoughby et al., 2014).

Taxonomic applicability:
Basic forms of learning behavior such as habituation have been found in many taxa from worms to humans (Alexander, 1990). More complex cognitive processes such as executive function likely reside only in higher mammalian species such as non-human primates and humans.Basic forms of learning behavior such as habituation have been found in many taxa from worms to humans (Alexander, 1990). More complex cognitive processes such as executive function likely reside only in higher mammalian species such as non-human primates and humans.

References:
Alexander RD (1990) Epigenetic rules and Darwinian algorithms: The adaptive study of learning and development. Ethology and Sociobiology 11:241-303.
Bellinger DC (2012) A strategy for comparing the contributions of environmental chemicals and other risk factors to neurodevelopment of children. Environ Health Perspect 120:501-507.
Burgess N (2002) The hippocampus, space, and viewpoints in episodic memory. Q J Exp Psychol A 55:1057-1080.
Climie, E. A., & Rostad, K. (2011). Test Review: Wechsler Adult Intelligence Scale. Journal of Psychoeducational Assessment, 29(6), 581–586. https://doi.org/10.1177/0734282911408707
Cohen, SJ and Stackman, RW. (2015). Assessing rodent hippocampal involvement in the novel object recognition task. A review. Behav. Brain Res. 285: 105-1176.
Curzon P, Rustay NR, Browman KE. Cued and Contextual Fear Conditioning for Rodents. In: Buccafusco JJ, editor. Methods of Behavior Analysis in Neuroscience. 2nd edition. Boca Raton (FL): CRC Press/Taylor & Francis; 2009
D'Hooge R, De Deyn PP (2001) Applications of the Morris water maze in the study of learning and memory. Brain Res Brain Res Rev 36:60-90.
Eichenbaum H (2000) A cortical-hippocampal system for declarative memory. Nat Rev Neurosci 1:41-50.
Fivush R. The development of autobiographical memory. Annu Rev Psychol. 2011. 62:559-82.
Gilbert ME, Sanchez-Huerta K, Wood C (2016) Mild Thyroid Hormone Insufficiency During Development Compromises Activity-Dependent Neuroplasticity in the Hippocampus of Adult Male Rats. Endocrinology 157:774-787.
Gilbert ME, Sui L (2006) Dose-dependent reductions in spatial learning and synaptic function in the dentate gyrus of adult rats following developmental thyroid hormone insufficiency. Brain Res 1069:10-22.
Herold, C, Lässer, MM, Schmid, LA, Seidl, U, Kong, L, Fellhauer, I, Thomann, PA, Essig, M and Schröder, J. (2015). Neuropsychology, Autobiographical Memory, and Hippocampal Volume in “Younger” and “Older” Patients with Chronic Schizophrenia. Front. Psychiatry, 6: 53.
Lezak MD (1984) Neuropsychological assessment in behavioral toxicology--developing techniques and interpretative issues. Scand J Work Environ Health 10 Suppl 1:25-29.
Lezak MD (1994) Domains of behavior from a neuropsychological perspective: the whole story. Nebr Symp Motiv 41:23-55.
Lynch, M.A. (2004). Long-Term Potentiation and Memory. Physiological Reviews. 84:87-136.
Makris SL, Raffaele K, Allen S, Bowers WJ, Hass U, Alleva E, Calamandrei G, Sheets L, Amcoff P, Delrue N, Crofton KM. A retrospective performance assessment of the developmental neurotoxicity study in support of OECD test guideline 426. Environ Health Perspect. 2009 Jan;117(1):17-25.
Morris RG, Frey U. Hippocampal synaptic plasticity: role in spatial learning or the automaticrecording of attended experience? Philos Trans R Soc Lond B Biol Sci. 1997 Oct 29;352(1360):1489-503. Review
O’Keefe, J. and Nadel, L. (1978). The Hippocampus as a Cognitive Map. Oxford: Oxford University Press.
OECD. 2007. OECD guidelines for the testing of chemicals/ section 4: Health effects. Test no. 426: Developmental neurotoxicity study. www.Oecd.Org/dataoecd/20/52/37622194.Pdf [accessed May 21, 2012].
OECD Initial Recommendations on Evaluation of Data from the Developmental Neurotoxicity (DNT) In-Vitro Testing Battery; Series on Testing and Assessment No. 377. 2023. Available at: https://one.oecd.org/document/ENV/CBC/MONO(2023)13/en/pdf
Samuels BA, Hen R (2011) Neurogenesis and affective disorders. Eur J Neurosci 33:1152-1159.
Shin, MS, Park, SY, Park, SR, Oeol, SH and Kwon, JS. (2006). Clinical and empirical appliations fo the Rey-Osterrieth complex figure test. Nature Protocols, 1: 892-899.
Shors TJ, Miesegaes G, Beylin A, Zhao M, Rydel T, Gould E (2001) Neurogenesis in the adult is involved in the formation of trace memories. Nature 410:372-376.
Squire LR (2004) Memory systems of the brain: a brief history and current perspective. Neurobiol Learn Mem 82:171-177.
Stanton ME, Spear LP (1990) Workshop on the qualitative and quantitative comparability of human and animal developmental neurotoxicity, Work Group I report: comparability of measures of developmental neurotoxicity in humans and laboratory animals. Neurotoxicol Teratol 12:261-267.
Talley, JL. (1986). Memory in learning disabled children: Digit span and eh Rey Auditory verbal learning test. Archives of Clinical Neuropsychology, Elseiver.
U.S.EPA. 1998. Health effects guidelines OPPTS 870.6300 developmental neurotoxicity study. EPA Document 712-C-98-239.Office of Prevention Pesticides and Toxic Substances.
Vorhees CV, Williams MT (2014) Assessing spatial learning and memory in rodents. ILAR J 55:310-332.
Vorhees, C and Williams M. Tests for Learning and Memory in Rodent Regulatory Studies. Current Research in Toxicology, 2024, Curr Res Toxicol. 2024; 6: 100151. doi: 10.1016/j.crtox.2024.100151
Willoughby KA, McAndrews MP, Rovet JF. Accuracy of episodic autobiographical memory in children with early thyroid hormone deficiency using a staged event. Dev Cogn Neurosci. 2014. 9:1-11.